Akap8 (MGI:MGI:1928488)
Organism: Mus musculus
Type: Gene Ontology causal activity model

Annotated activities:
- Akap8 has chromatin binding [GO_REF:0000008]
- Akap8 acts causally upstream of or within mitotic chromosome condensation [PMID 12082153]
Other statements:
- Akap8 (located in chromatin) [GO_REF:0000008]
- Akap8 (located in condensed chromosome) [GO_REF:0000008]
- Akap8 (located in female pronucleus) [PMID 12082153]
- Akap8 (located in nucleus (part of 4-8 cell stage embryo; part of early embryonic cell (metazoa))) [PMID 12082153]
- Akap8 (located in nucleus (part of compacted morula; part of early embryonic cell (metazoa))) [PMID 12082153]
- Akap8 (located in nucleus (part of early embryonic cell (metazoa); part of 2-cell stage embryo)) [PMID 12082153]
- Akap8 (located in nucleus (part of early embryonic cell (metazoa); part of embryo)) [PMID 12082153]